Kinetic measurements of one enzymatic reaction
Lactobacillus helveticus: nucleoside deoxyribosyltransferase (EC 2.4.2.6), ptd (Q8RLY5). Source: Deoxyribosyl transfer catalysis with trans-N-deoxyribosylase. Kinetic study of purine(pyrimidine) to pyrimidine(purine) trans-N-deoxyribosylase (PMID 1082813).
  forward direction; rate law Ping Pong Bi Bi; pH 6, 40 °C; Vmax 0.001583 mol s^-1 g^-1, Km(Deoxyadenosine) 9.2e-05 M, concentration(Deoxyadenosine) 0 to 0.0004 M, concentration(unknown compound) 1e-05 mg/ml, concentration(Adenine) 0 to 0.0004 M, Km(Adenine) 2.1e-05 M

Reaction: Adenine + Deoxyadenosine <-> Adenine + Deoxyadenosine (SABIO-RK)